Tetrachlorodibenzodioxin (part 8 of 41)
Mus musculus, Comparative Toxicogenomics Database, MeSH D013749

- AHR protein affects the susceptibility to [Tetrachlorodibenzodioxin results in increased expression of MT2 mRNA] (PMID 23994556)
- [AHR protein affects the susceptibility to Tetrachlorodibenzodioxin] which affects the expression of CAMK2G mRNA (PMID 27163630)
- [AHR protein affects the susceptibility to Tetrachlorodibenzodioxin] which affects the expression of NPPA mRNA (PMID 27163630)
- [AHR protein affects the susceptibility to Tetrachlorodibenzodioxin] which affects the expression of RYR3 mRNA (PMID 27163630)
- AHR protein inhibits the reaction [Tetrachlorodibenzodioxin results in decreased expression of ALDH3B1 mRNA] (PMID 15034205)
- AHR protein inhibits the reaction [Tetrachlorodibenzodioxin results in decreased expression of ANAPC5 mRNA] (PMID 15034205)
- AHR protein inhibits the reaction [Tetrachlorodibenzodioxin results in decreased expression of ASS1 mRNA] (PMID 15034205)
- AHR protein inhibits the reaction [Tetrachlorodibenzodioxin results in decreased expression of BIRC5 mRNA] (PMID 15034205)
- AHR protein inhibits the reaction [Tetrachlorodibenzodioxin results in decreased expression of C3 mRNA] (PMID 14728982)
- AHR protein inhibits the reaction [Tetrachlorodibenzodioxin results in decreased expression of CASP3 mRNA] (PMID 15034205)
- AHR protein inhibits the reaction [Tetrachlorodibenzodioxin results in decreased expression of CAVIN1 mRNA] (PMID 15034205)
- AHR protein inhibits the reaction [Tetrachlorodibenzodioxin results in decreased expression of CDCA8 mRNA] (PMID 15034205)
- AHR protein inhibits the reaction [Tetrachlorodibenzodioxin results in decreased expression of CITED2 mRNA] (PMID 14728982)
- AHR protein inhibits the reaction [Tetrachlorodibenzodioxin results in decreased expression of CYP1A2 mRNA] (PMID 15034205)
- AHR protein inhibits the reaction [Tetrachlorodibenzodioxin results in decreased expression of CYP1B1 mRNA] (PMID 14728982)
- AHR protein inhibits the reaction [Tetrachlorodibenzodioxin results in decreased expression of DMRT1 mRNA] (PMID 15034205)
- AHR protein inhibits the reaction [Tetrachlorodibenzodioxin results in decreased expression of DUSP3 mRNA] (PMID 15034205)
- AHR protein inhibits the reaction [Tetrachlorodibenzodioxin results in decreased expression of DVL2 mRNA] (PMID 15034205)
- AHR protein inhibits the reaction [Tetrachlorodibenzodioxin results in decreased expression of DYNLT2A1 mRNA] (PMID 15034205)
- AHR protein inhibits the reaction [Tetrachlorodibenzodioxin results in decreased expression of EI24 mRNA] (PMID 15034205)
- AHR protein inhibits the reaction [Tetrachlorodibenzodioxin results in decreased expression of EVC mRNA] (PMID 15034205)
- AHR protein inhibits the reaction [Tetrachlorodibenzodioxin results in decreased expression of FARS2 mRNA] (PMID 15034205)
- AHR protein inhibits the reaction [Tetrachlorodibenzodioxin results in decreased expression of FBXL20 mRNA] (PMID 15034205)
- AHR protein inhibits the reaction [Tetrachlorodibenzodioxin results in decreased expression of FBXL3 mRNA] (PMID 15034205)
- AHR protein inhibits the reaction [Tetrachlorodibenzodioxin results in decreased expression of FBXO3 mRNA] (PMID 15034205)
- AHR protein inhibits the reaction [Tetrachlorodibenzodioxin results in decreased expression of FLII mRNA] (PMID 15034205)
- AHR protein inhibits the reaction [Tetrachlorodibenzodioxin results in decreased expression of FRRS1 mRNA] (PMID 15034205)
- AHR protein inhibits the reaction [Tetrachlorodibenzodioxin results in decreased expression of GRN mRNA] (PMID 15034205)
- AHR protein inhibits the reaction [Tetrachlorodibenzodioxin results in decreased expression of HAUS7 mRNA] (PMID 15034205)
- AHR protein inhibits the reaction [Tetrachlorodibenzodioxin results in decreased expression of IFIT3 mRNA] (PMID 15034205)
- AHR protein inhibits the reaction [Tetrachlorodibenzodioxin results in decreased expression of IFT27 mRNA] (PMID 15034205)
- AHR protein inhibits the reaction [Tetrachlorodibenzodioxin results in decreased expression of LIG1 mRNA] (PMID 15034205)
- AHR protein inhibits the reaction [Tetrachlorodibenzodioxin results in decreased expression of LTBP1 mRNA] (PMID 14728982)
- AHR protein inhibits the reaction [Tetrachlorodibenzodioxin results in decreased expression of MAGED2 mRNA] (PMID 15034205)
- AHR protein inhibits the reaction [Tetrachlorodibenzodioxin results in decreased expression of MRE11A mRNA] (PMID 15034205)
- AHR protein inhibits the reaction [Tetrachlorodibenzodioxin results in decreased expression of NCOR2 mRNA] (PMID 15034205)
- AHR protein inhibits the reaction [Tetrachlorodibenzodioxin results in decreased expression of NEUROG2 mRNA] (PMID 15034205)
- AHR protein inhibits the reaction [Tetrachlorodibenzodioxin results in decreased expression of OLFM1 mRNA] (PMID 15034205)
- AHR protein inhibits the reaction [Tetrachlorodibenzodioxin results in decreased expression of OR5P57 mRNA] (PMID 15034205)
- AHR protein inhibits the reaction [Tetrachlorodibenzodioxin results in decreased expression of PIP4K2C mRNA] (PMID 15034205)
- AHR protein inhibits the reaction [Tetrachlorodibenzodioxin results in decreased expression of PSAP mRNA] (PMID 15034205)
- AHR protein inhibits the reaction [Tetrachlorodibenzodioxin results in decreased expression of PTGFRN mRNA] (PMID 15034205)
- AHR protein inhibits the reaction [Tetrachlorodibenzodioxin results in decreased expression of RAB17 mRNA] (PMID 15034205)
- AHR protein inhibits the reaction [Tetrachlorodibenzodioxin results in decreased expression of RAB27B mRNA] (PMID 15034205)
- AHR protein inhibits the reaction [Tetrachlorodibenzodioxin results in decreased expression of RACGAP1 mRNA] (PMID 15034205)
- AHR protein inhibits the reaction [Tetrachlorodibenzodioxin results in decreased expression of RFC5 mRNA] (PMID 15034205)
- AHR protein inhibits the reaction [Tetrachlorodibenzodioxin results in decreased expression of RRM1 mRNA] (PMID 15034205)
- AHR protein inhibits the reaction [Tetrachlorodibenzodioxin results in decreased expression of SEH1L mRNA] (PMID 15034205)
- AHR protein inhibits the reaction [Tetrachlorodibenzodioxin results in decreased expression of SLC43A1 mRNA] (PMID 15034205)
- AHR protein inhibits the reaction [Tetrachlorodibenzodioxin results in decreased expression of SNRPD2 mRNA] (PMID 15034205)
- AHR protein inhibits the reaction [Tetrachlorodibenzodioxin results in decreased expression of SPEG mRNA] (PMID 15034205)
- AHR protein inhibits the reaction [Tetrachlorodibenzodioxin results in decreased expression of STMN1 mRNA] (PMID 15034205)
- AHR protein inhibits the reaction [Tetrachlorodibenzodioxin results in decreased expression of TGFBR3 mRNA] (PMID 14728982)
- AHR protein inhibits the reaction [Tetrachlorodibenzodioxin results in decreased expression of THBS1 mRNA] (PMID 14728982)
- AHR protein inhibits the reaction [Tetrachlorodibenzodioxin results in decreased expression of TK1 mRNA] (PMID 15034205)
- AHR protein inhibits the reaction [Tetrachlorodibenzodioxin results in decreased expression of TNC mRNA] (PMID 15034205)
- AHR protein inhibits the reaction [Tetrachlorodibenzodioxin results in decreased expression of TPX2 mRNA] (PMID 15034205)
- AHR protein inhibits the reaction [Tetrachlorodibenzodioxin results in decreased expression of TUBA1A mRNA] (PMID 15034205)
- AHR protein inhibits the reaction [Tetrachlorodibenzodioxin results in decreased expression of TUBA1C mRNA] (PMID 15034205)
- AHR protein inhibits the reaction [Tetrachlorodibenzodioxin results in decreased expression of TUBB5 mRNA] (PMID 15034205)
- AHR protein inhibits the reaction [Tetrachlorodibenzodioxin results in decreased expression of UBE2C mRNA] (PMID 15034205)
- AHR protein inhibits the reaction [Tetrachlorodibenzodioxin results in decreased expression of VLDLR mRNA] (PMID 15034205)
- AHR protein inhibits the reaction [Tetrachlorodibenzodioxin results in increased expression of ANKRA2 mRNA] (PMID 15034205)
- AHR protein inhibits the reaction [Tetrachlorodibenzodioxin results in increased expression of ANP32B mRNA] (PMID 15034205)
- AHR protein inhibits the reaction [Tetrachlorodibenzodioxin results in increased expression of ATL2 mRNA] (PMID 15034205)
- AHR protein inhibits the reaction [Tetrachlorodibenzodioxin results in increased expression of ATP6V1G1 mRNA] (PMID 15034205)
- AHR protein inhibits the reaction [Tetrachlorodibenzodioxin results in increased expression of B4GALT6 mRNA] (PMID 15034205)
- AHR protein inhibits the reaction [Tetrachlorodibenzodioxin results in increased expression of CAPN7 mRNA] (PMID 15034205)
- AHR protein inhibits the reaction [Tetrachlorodibenzodioxin results in increased expression of CCND1 mRNA] (PMID 14728982)
- AHR protein inhibits the reaction [Tetrachlorodibenzodioxin results in increased expression of CDC37L1 mRNA] (PMID 15034205)
- AHR protein inhibits the reaction [Tetrachlorodibenzodioxin results in increased expression of CETN2 mRNA] (PMID 15034205)
- AHR protein inhibits the reaction [Tetrachlorodibenzodioxin results in increased expression of CHORDC1 mRNA] (PMID 15034205)
- AHR protein inhibits the reaction [Tetrachlorodibenzodioxin results in increased expression of CLCN3 mRNA] (PMID 15034205)
- AHR protein inhibits the reaction [Tetrachlorodibenzodioxin results in increased expression of CLCN4 mRNA] (PMID 15034205)
- AHR protein inhibits the reaction [Tetrachlorodibenzodioxin results in increased expression of COL19A1 mRNA] (PMID 14728982)
- AHR protein inhibits the reaction [Tetrachlorodibenzodioxin results in increased expression of COL3A1 mRNA] (PMID 14728982)
- AHR protein inhibits the reaction [Tetrachlorodibenzodioxin results in increased expression of COL4A5 mRNA] (PMID 14728982)
- AHR protein inhibits the reaction [Tetrachlorodibenzodioxin results in increased expression of COL8A1 mRNA] (PMID 14728982)
- AHR protein inhibits the reaction [Tetrachlorodibenzodioxin results in increased expression of COX6C mRNA] (PMID 15034205)
- AHR protein inhibits the reaction [Tetrachlorodibenzodioxin results in increased expression of COXFA4 mRNA] (PMID 15034205)
- AHR protein inhibits the reaction [Tetrachlorodibenzodioxin results in increased expression of CPOX mRNA] (PMID 15034205)
- AHR protein inhibits the reaction [Tetrachlorodibenzodioxin results in increased expression of CUL5 mRNA] (PMID 15034205)
- AHR protein inhibits the reaction [Tetrachlorodibenzodioxin results in increased expression of DCN mRNA] (PMID 14728982)
- AHR protein inhibits the reaction [Tetrachlorodibenzodioxin results in increased expression of DLG1 mRNA] (PMID 15034205)
- AHR protein inhibits the reaction [Tetrachlorodibenzodioxin results in increased expression of DTNBP1 mRNA] (PMID 15034205)
- AHR protein inhibits the reaction [Tetrachlorodibenzodioxin results in increased expression of DYNLT3 mRNA] (PMID 15034205)
- AHR protein inhibits the reaction [Tetrachlorodibenzodioxin results in increased expression of EIF3J2 mRNA] (PMID 15034205)
- AHR protein inhibits the reaction [Tetrachlorodibenzodioxin results in increased expression of EIF3M mRNA] (PMID 15034205)
- AHR protein inhibits the reaction [Tetrachlorodibenzodioxin results in increased expression of ELOC mRNA] (PMID 15034205)
- AHR protein inhibits the reaction [Tetrachlorodibenzodioxin results in increased expression of FKBP3 mRNA] (PMID 15034205)
- AHR protein inhibits the reaction [Tetrachlorodibenzodioxin results in increased expression of GAS6 mRNA] (PMID 14728982)
- AHR protein inhibits the reaction [Tetrachlorodibenzodioxin results in increased expression of GEMIN6 mRNA] (PMID 15034205)
- AHR protein inhibits the reaction [Tetrachlorodibenzodioxin results in increased expression of GHRL mRNA] (PMID 15034205)
- AHR protein inhibits the reaction [Tetrachlorodibenzodioxin results in increased expression of GIMAP3 mRNA] (PMID 15034205)
- AHR protein inhibits the reaction [Tetrachlorodibenzodioxin results in increased expression of GMFB mRNA] (PMID 15034205)
- AHR protein inhibits the reaction [Tetrachlorodibenzodioxin results in increased expression of GNG10 mRNA] (PMID 15034205)
- AHR protein inhibits the reaction [Tetrachlorodibenzodioxin results in increased expression of GPX8 mRNA] (PMID 15034205)
- AHR protein inhibits the reaction [Tetrachlorodibenzodioxin results in increased expression of GSK3B mRNA] (PMID 15034205)
- AHR protein inhibits the reaction [Tetrachlorodibenzodioxin results in increased expression of GSTT2 mRNA] (PMID 15034205)
- AHR protein inhibits the reaction [Tetrachlorodibenzodioxin results in increased expression of HCCS mRNA] (PMID 15034205)
- AHR protein inhibits the reaction [Tetrachlorodibenzodioxin results in increased expression of HMGB2 mRNA] (PMID 15034205)
- AHR protein inhibits the reaction [Tetrachlorodibenzodioxin results in increased expression of HOXD12 mRNA] (PMID 15034205)
- AHR protein inhibits the reaction [Tetrachlorodibenzodioxin results in increased expression of HSP90AA1 mRNA] (PMID 15034205)
- AHR protein inhibits the reaction [Tetrachlorodibenzodioxin results in increased expression of HSPA1B mRNA] (PMID 15034205)
- AHR protein inhibits the reaction [Tetrachlorodibenzodioxin results in increased expression of HSPH1 mRNA] (PMID 15034205)
- AHR protein inhibits the reaction [Tetrachlorodibenzodioxin results in increased expression of IGF1 mRNA] (PMID 15034205)
- AHR protein inhibits the reaction [Tetrachlorodibenzodioxin results in increased expression of IGFBP2 mRNA] (PMID 15034205)
- AHR protein inhibits the reaction [Tetrachlorodibenzodioxin results in increased expression of IKBIP mRNA] (PMID 15034205)
- AHR protein inhibits the reaction [Tetrachlorodibenzodioxin results in increased expression of KDM6A mRNA] (PMID 15034205)
- AHR protein inhibits the reaction [Tetrachlorodibenzodioxin results in increased expression of KPNA3 mRNA] (PMID 15034205)
- AHR protein inhibits the reaction [Tetrachlorodibenzodioxin results in increased expression of METAP2 mRNA] (PMID 15034205)
- AHR protein inhibits the reaction [Tetrachlorodibenzodioxin results in increased expression of MMP2 mRNA] (PMID 14728982)
- AHR protein inhibits the reaction [Tetrachlorodibenzodioxin results in increased expression of MPDZ mRNA] (PMID 15034205)
- AHR protein inhibits the reaction [Tetrachlorodibenzodioxin results in increased expression of MPP2 mRNA] (PMID 15034205)
- AHR protein inhibits the reaction [Tetrachlorodibenzodioxin results in increased expression of MRPS33 mRNA] (PMID 15034205)
- AHR protein inhibits the reaction [Tetrachlorodibenzodioxin results in increased expression of NDFIP1 mRNA] (PMID 15034205)
- AHR protein inhibits the reaction [Tetrachlorodibenzodioxin results in increased expression of NEK7 mRNA] (PMID 15034205)
- AHR protein inhibits the reaction [Tetrachlorodibenzodioxin results in increased expression of NPR3 mRNA] (PMID 15034205)
- AHR protein inhibits the reaction [Tetrachlorodibenzodioxin results in increased expression of NR1D2 mRNA] (PMID 15034205)
- AHR protein inhibits the reaction [Tetrachlorodibenzodioxin results in increased expression of NR3C1 mRNA] (PMID 15034205)
- AHR protein inhibits the reaction [Tetrachlorodibenzodioxin results in increased expression of PDGFRB mRNA] (PMID 15034205)
- AHR protein inhibits the reaction [Tetrachlorodibenzodioxin results in increased expression of PIK3C2A mRNA] (PMID 15034205)
- AHR protein inhibits the reaction [Tetrachlorodibenzodioxin results in increased expression of PJA2 mRNA] (PMID 15034205)
- AHR protein inhibits the reaction [Tetrachlorodibenzodioxin results in increased expression of PLEKHA3 mRNA] (PMID 15034205)
- AHR protein inhibits the reaction [Tetrachlorodibenzodioxin results in increased expression of PPP2R5D mRNA] (PMID 15034205)
- AHR protein inhibits the reaction [Tetrachlorodibenzodioxin results in increased expression of PRPF40A mRNA] (PMID 15034205)
- AHR protein inhibits the reaction [Tetrachlorodibenzodioxin results in increased expression of RANBP2 mRNA] (PMID 15034205)
- AHR protein inhibits the reaction [Tetrachlorodibenzodioxin results in increased expression of RB1CC1 mRNA] (PMID 15034205)
- AHR protein inhibits the reaction [Tetrachlorodibenzodioxin results in increased expression of RBMX mRNA] (PMID 15034205)
- AHR protein inhibits the reaction [Tetrachlorodibenzodioxin results in increased expression of RND3 mRNA] (PMID 15034205)
- AHR protein inhibits the reaction [Tetrachlorodibenzodioxin results in increased expression of RNF2 mRNA] (PMID 15034205)
- AHR protein inhibits the reaction [Tetrachlorodibenzodioxin results in increased expression of RPL23 mRNA] (PMID 15034205)
- AHR protein inhibits the reaction [Tetrachlorodibenzodioxin results in increased expression of SCP2-PS2 mRNA] (PMID 15034205)
- AHR protein inhibits the reaction [Tetrachlorodibenzodioxin results in increased expression of SELENOK mRNA] (PMID 15034205)
- AHR protein inhibits the reaction [Tetrachlorodibenzodioxin results in increased expression of SEMG1 mRNA] (PMID 12151645)
- AHR protein inhibits the reaction [Tetrachlorodibenzodioxin results in increased expression of SERP1 mRNA] (PMID 15034205)
- AHR protein inhibits the reaction [Tetrachlorodibenzodioxin results in increased expression of SNRPE mRNA] (PMID 15034205)
- AHR protein inhibits the reaction [Tetrachlorodibenzodioxin results in increased expression of SNRPF mRNA] (PMID 15034205)
- AHR protein inhibits the reaction [Tetrachlorodibenzodioxin results in increased expression of SNX6 mRNA] (PMID 15034205)
- AHR protein inhibits the reaction [Tetrachlorodibenzodioxin results in increased expression of SOX4 mRNA] (PMID 15034205)
- AHR protein inhibits the reaction [Tetrachlorodibenzodioxin results in increased expression of SPOP mRNA] (PMID 15034205)
- AHR protein inhibits the reaction [Tetrachlorodibenzodioxin results in increased expression of STX4A mRNA] (PMID 15034205)
- AHR protein inhibits the reaction [Tetrachlorodibenzodioxin results in increased expression of SUMO1 mRNA] (PMID 15034205)
- AHR protein inhibits the reaction [Tetrachlorodibenzodioxin results in increased expression of TCF3 mRNA] (PMID 15034205)
- AHR protein inhibits the reaction [Tetrachlorodibenzodioxin results in increased expression of TDRD1 mRNA] (PMID 15034205)
- AHR protein inhibits the reaction [Tetrachlorodibenzodioxin results in increased expression of TGFB3 mRNA] (PMID 14728982)
- AHR protein inhibits the reaction [Tetrachlorodibenzodioxin results in increased expression of TM9SF3 mRNA] (PMID 15034205)
- AHR protein inhibits the reaction [Tetrachlorodibenzodioxin results in increased expression of TMEM184C mRNA] (PMID 15034205)
- AHR protein inhibits the reaction [Tetrachlorodibenzodioxin results in increased expression of TMEM33 mRNA] (PMID 15034205)
- AHR protein inhibits the reaction [Tetrachlorodibenzodioxin results in increased expression of TNFRSF10B mRNA] (PMID 15034205)
- AHR protein inhibits the reaction [Tetrachlorodibenzodioxin results in increased expression of TPT1 mRNA] (PMID 15034205)
- AHR protein inhibits the reaction [Tetrachlorodibenzodioxin results in increased expression of TTF1 mRNA] (PMID 15034205)
- AHR protein inhibits the reaction [Tetrachlorodibenzodioxin results in increased expression of TUG1 mRNA] (PMID 15034205)
- AHR protein inhibits the reaction [Tetrachlorodibenzodioxin results in increased expression of TULP4 mRNA] (PMID 15034205)
- AHR protein inhibits the reaction [Tetrachlorodibenzodioxin results in increased expression of UBE2A mRNA] (PMID 15034205)
- AHR protein inhibits the reaction [Tetrachlorodibenzodioxin results in increased expression of UBE2B mRNA] (PMID 15034205)
- AHR protein inhibits the reaction [Tetrachlorodibenzodioxin results in increased expression of UBE2V2 mRNA] (PMID 15034205)
- AHR protein inhibits the reaction [Tetrachlorodibenzodioxin results in increased expression of USP15 mRNA] (PMID 15034205)
- AHR protein inhibits the reaction [Tetrachlorodibenzodioxin results in increased expression of UTP3 mRNA] (PMID 15034205)
- AHR protein inhibits the reaction [Tetrachlorodibenzodioxin results in increased expression of VAMP4 mRNA] (PMID 15034205)
- AHR protein inhibits the reaction [Tetrachlorodibenzodioxin results in increased expression of VEGFD mRNA] (PMID 14728982)
- AHR protein inhibits the reaction [Tetrachlorodibenzodioxin results in increased expression of WBP4 mRNA] (PMID 15034205)
- AHR protein inhibits the reaction [Tetrachlorodibenzodioxin results in increased expression of ZC3H15 mRNA] (PMID 15034205)
- AHR protein inhibits the reaction [Tetrachlorodibenzodioxin results in increased expression of ZDHHC20 mRNA] (PMID 15034205)
- AHR protein inhibits the reaction [Tetrachlorodibenzodioxin results in increased expression of ZEB1 mRNA] (PMID 15034205)
- AHR protein inhibits the reaction [Tetrachlorodibenzodioxin results in increased expression of ZFP131 mRNA] (PMID 15034205)
- AHR protein inhibits the reaction [Tetrachlorodibenzodioxin results in increased expression of ZFP704 mRNA] (PMID 15034205)
- AHR protein inhibits the reaction [Tetrachlorodibenzodioxin results in increased expression of ZFP90 mRNA] (PMID 15034205)
- AHR protein mutant form affects the reaction [Tetrachlorodibenzodioxin results in increased expression of CYP1A1 mRNA] (PMID 3968086)
- [AHR protein mutant form co-treated with Tetrachlorodibenzodioxin] results in increased expression of CYP3A11 mRNA (PMID 22496397)
- [AHR protein mutant form co-treated with Tetrachlorodibenzodioxin] results in increased expression of CYP4A14 mRNA (PMID 22496397)
- AHR protein mutant form inhibits the reaction [Tetrachlorodibenzodioxin results in decreased expression of H2-Q1 mRNA] (PMID 9368027)
- AHR protein mutant form inhibits the reaction [Tetrachlorodibenzodioxin results in increased expression of CYP1A1 protein] (PMID 12606767)
- AHR protein mutant form results in decreased susceptibility to Tetrachlorodibenzodioxin (PMID 18660548, 3968086)
- AHR protein polymorphism affects the susceptibility to Tetrachlorodibenzodioxin (PMID 25224401)
- AHR protein promotes the reaction [Tetrachlorodibenzodioxin affects the susceptibility to Glucose] (PMID 19623578)
- AHR protein promotes the reaction [Tetrachlorodibenzodioxin inhibits the reaction [Estradiol results in increased expression of LTF mRNA]] (PMID 11006360)
- AHR protein promotes the reaction [Tetrachlorodibenzodioxin results in decreased activity of LPL protein] (PMID 9414485)
- AHR protein promotes the reaction [Tetrachlorodibenzodioxin results in decreased expression of BNIP3L mRNA] (PMID 19759094)
- AHR protein promotes the reaction [Tetrachlorodibenzodioxin results in decreased expression of CD24A mRNA] (PMID 19759094)
- AHR protein promotes the reaction [Tetrachlorodibenzodioxin results in decreased expression of CYP11A1 mRNA] (PMID 15223135)
- AHR protein promotes the reaction [Tetrachlorodibenzodioxin results in decreased expression of CYP11A1 protein] (PMID 15223135)
- AHR protein promotes the reaction [Tetrachlorodibenzodioxin results in decreased expression of DIO1 mRNA] (PMID 19759094)
- AHR protein promotes the reaction [Tetrachlorodibenzodioxin results in decreased expression of EGF mRNA] (PMID 19759094)
- AHR protein promotes the reaction [Tetrachlorodibenzodioxin results in decreased expression of EOMES mRNA] (PMID 15034205)
- AHR protein promotes the reaction [Tetrachlorodibenzodioxin results in decreased expression of IGFBP7 mRNA] (PMID 15034205)
- AHR protein promotes the reaction [Tetrachlorodibenzodioxin results in decreased expression of IL10 protein] (PMID 17681673)
- AHR protein promotes the reaction [Tetrachlorodibenzodioxin results in decreased expression of ITGB1 mRNA] (PMID 15034205)
- AHR protein promotes the reaction [Tetrachlorodibenzodioxin results in decreased expression of LHCGR mRNA] (PMID 15223135)
- AHR protein promotes the reaction [Tetrachlorodibenzodioxin results in decreased expression of MFAP5 mRNA] (PMID 12151645)
- AHR protein promotes the reaction [Tetrachlorodibenzodioxin results in decreased expression of REN1 mRNA] (PMID 12151645)
- AHR protein promotes the reaction [Tetrachlorodibenzodioxin results in decreased expression of SFRP1 mRNA] (PMID 19759094)
- AHR protein promotes the reaction [Tetrachlorodibenzodioxin results in decreased expression of TGFB2 mRNA] (PMID 15034205)
- AHR protein promotes the reaction [Tetrachlorodibenzodioxin results in decreased expression of TIMP3 mRNA] (PMID 15034205)
- AHR protein promotes the reaction [Tetrachlorodibenzodioxin results in decreased expression of ZFP36L1 mRNA] (PMID 19759094)
- AHR protein promotes the reaction [Tetrachlorodibenzodioxin results in decreased expression of ZFP664 mRNA] (PMID 19759094)
- AHR protein promotes the reaction [Tetrachlorodibenzodioxin results in increased abundance of Glutathione] (PMID 12398935)
- AHR protein promotes the reaction [Tetrachlorodibenzodioxin results in increased abundance of Hydrogen Peroxide] (PMID 12398935)
- AHR protein promotes the reaction [Tetrachlorodibenzodioxin results in increased activity of CRYZ protein] (PMID 15297030)
- AHR protein promotes the reaction [Tetrachlorodibenzodioxin results in increased activity of CYP1A1 protein] (PMID 12093619, 1672475)
- AHR protein promotes the reaction [Tetrachlorodibenzodioxin results in increased activity of [FOS protein co-treated with JUN protein]] (PMID 10692565)
- AHR protein promotes the reaction [Tetrachlorodibenzodioxin results in increased activity of [NFKB1 protein binds to NFKB1 protein]] (PMID 10692565)
- AHR protein promotes the reaction [Tetrachlorodibenzodioxin results in increased activity of [NFKB1 protein binds to RELA protein]] (PMID 10692565)
- AHR protein promotes the reaction [Tetrachlorodibenzodioxin results in increased activity of XDH protein] (PMID 11243847)
- AHR protein promotes the reaction [Tetrachlorodibenzodioxin results in increased expression of ALDH3A1 mRNA] (PMID 1416978)
- AHR protein promotes the reaction [Tetrachlorodibenzodioxin results in increased expression of ATP12A mRNA] (PMID 19759094)
- AHR protein promotes the reaction [Tetrachlorodibenzodioxin results in increased expression of CCSER2 mRNA] (PMID 15034205)
- AHR protein promotes the reaction [Tetrachlorodibenzodioxin results in increased expression of CHMP3 mRNA] (PMID 15034205)
- AHR protein promotes the reaction [Tetrachlorodibenzodioxin results in increased expression of CYFIP2 mRNA] (PMID 19759094)
- AHR protein promotes the reaction [Tetrachlorodibenzodioxin results in increased expression of CYP1A1 mRNA] (PMID 11046109, 11350970, 19474220)
- AHR protein promotes the reaction [Tetrachlorodibenzodioxin results in increased expression of CYP1A1 protein] (PMID 12111005, 12213569, 12606767)
- AHR protein promotes the reaction [Tetrachlorodibenzodioxin results in increased expression of CYP1B1 protein] (PMID 15183014)
- AHR protein promotes the reaction [Tetrachlorodibenzodioxin results in increased expression of ENDOD1 mRNA] (PMID 15034205)
- AHR protein promotes the reaction [Tetrachlorodibenzodioxin results in increased expression of FUNDC1 mRNA] (PMID 15034205)
- AHR protein promotes the reaction [Tetrachlorodibenzodioxin results in increased expression of HACL1 mRNA] (PMID 19759094)
- AHR protein promotes the reaction [Tetrachlorodibenzodioxin results in increased expression of HTATIP2 mRNA] (PMID 19759094)
- AHR protein promotes the reaction [Tetrachlorodibenzodioxin results in increased expression of L1MD-TF30 mRNA] (PMID 15034205)
- AHR protein promotes the reaction [Tetrachlorodibenzodioxin results in increased expression of MSMB mRNA] (PMID 12151645)
- AHR protein promotes the reaction [Tetrachlorodibenzodioxin results in increased expression of MYC mRNA] (PMID 19759094)
- AHR protein promotes the reaction [Tetrachlorodibenzodioxin results in increased expression of NAA30 mRNA] (PMID 15034205)
- AHR protein promotes the reaction [Tetrachlorodibenzodioxin results in increased expression of NCBP2 mRNA] (PMID 15034205)
- AHR protein promotes the reaction [Tetrachlorodibenzodioxin results in increased expression of NDRG4 mRNA] (PMID 19759094)
- AHR protein promotes the reaction [Tetrachlorodibenzodioxin results in increased expression of NDUFA6 mRNA] (PMID 15034205)
- AHR protein promotes the reaction [Tetrachlorodibenzodioxin results in increased expression of NFE2L2 mRNA] (PMID 19474220, 19759094)
- AHR protein promotes the reaction [Tetrachlorodibenzodioxin results in increased expression of NQO1 mRNA] (PMID 19474220)
- AHR protein promotes the reaction [Tetrachlorodibenzodioxin results in increased expression of NQO1 protein] (PMID 19474220)
- AHR protein promotes the reaction [Tetrachlorodibenzodioxin results in increased expression of PIN4 mRNA] (PMID 15034205)
- AHR protein promotes the reaction [Tetrachlorodibenzodioxin results in increased expression of PINX1 mRNA] (PMID 15034205)
- AHR protein promotes the reaction [Tetrachlorodibenzodioxin results in increased expression of PTGS2 mRNA] (PMID 9514655)
- AHR protein promotes the reaction [Tetrachlorodibenzodioxin results in increased expression of RFC5 mRNA] (PMID 15034205)
- AHR protein promotes the reaction [Tetrachlorodibenzodioxin results in increased expression of SCIN protein] (PMID 11883943)
- AHR protein promotes the reaction [Tetrachlorodibenzodioxin results in increased expression of SERPINE1 mRNA] (PMID 12111005, 22113079)
- AHR protein promotes the reaction [Tetrachlorodibenzodioxin results in increased expression of SERPINE1 protein] (PMID 12111005)
- AHR protein promotes the reaction [Tetrachlorodibenzodioxin results in increased expression of SOCS2 mRNA] (PMID 15371557)
